RHOG (Homo sapiens): relations recorded in Comparative Toxicogenomics Database
Gene-to-gene relations here were derived automatically, often by joining two papers through a shared chemical. They need not mean that one gene acts on the other.

RHOG has its state changed by AQP7 [PMID 11972053, 32406909]; AQP9 [PMID 11972053, 19341753, 32406909]; AS3MT [PMID 28537708, 32406909]; CTSL [PMID 23968587, 32406909]; GSTO1 [PMID 16930657, 32406909]; PNP [PMID 12928150, 19248796, 32406909]; SLCO1B1 [PMID 16479312, 32406909].
RHOG is affected by 3,3',5,5'-tetrabromobisphenol A [PMID 31675489]; 4,4'-sulfonyldiphenol [PMID 31945527, 34186270]; Aflatoxin B2 alpha [PMID 30157460]; Arsenic [PMID 25304211]; Bisphenol B [PMID 34186270]; Selenium [PMID 19244175]; Vitamin E [PMID 19244175]; acetylsalicylic acid [PMID 15928584]; aflatoxin B1 [PMID 27153756]; all-trans-retinoic acid [PMID 33167477]; arsenite(3-) [PMID 32406909]; benzo[a]pyrene [PMID 27901495, 30157460]; bisphenol A [PMID 31675489, 33376534, 34186270]; bisphenol F [PMID 34186270]; crocidolite asbestos [PMID 29523930]; cyclosporin A [PMID 25562108]; diuron [PMID 35967413]; doxorubicin [PMID 29803840]; gold molecular entity [PMID 34973136]; ionomycin [PMID 15477007]; ivermectin [PMID 32959892]; mifepristone [PMID 17584828]; nickel atom [PMID 24768652, 25583101]; phorbol 13-acetate 12-myristate [PMID 15477007]; pyrrolidine dithiocarbamate [PMID 15477007].
RHOG is affected by sunitinib [PMID 31533062]; zoledronic acid [PMID 28871336].
RHOG is in a complex with G3BP1.